2-methyl-3-pentyl-1H-pyrrole (cpd35465) in ModelSEED biochemistry

formula C10H17N, charge 0, mass 151.251; SMILES CCCCCc1cc[nH]c1C; InChIKey PEWCJTLDYTZPGN-UHFFFAOYSA-N

MetaCyc CPD-17007

Formed in:
- O2 + 2-methyl-3-pentyl-4,5-dihydro-3H-pyrrole => H2O2 + 2-methyl-3-pentyl-1H-pyrrole (rxn43921, EC 1.4.3.-)
Consumed in:
- ATP + 4-hydroxy-2,2'-bipyrrole-5-carbaldehyde + 2-methyl-3-pentyl-1H-pyrrole <=> ADP + Phosphate + H+ + norprodigiosin (rxn44714)
- ATP + 4-methoxy-2,2'-bipyrrole-5-carbaldehyde + 2-methyl-3-pentyl-1H-pyrrole => ADP + Phosphate + H+ + prodigiosin (rxn47199)